MNXR106202: Resistance-Nodulation-Cell Division (RND)

Reaction: hydrogencarbonate (MNXM1094693) [side 1] + prostaglandin I2 (MNXM1197) [side 2] + Glutathionyl-leuc4 (MNXM162246) [side 1] = hydrogencarbonate (MNXM1094693) [side 2] + prostaglandin I2 (MNXM1197) [side 1] + Glutathionyl-leuc4 (MNXM162246) [side 2]
Mass and charge balanced. Transport between compartments.
Compounds:
- hydrogencarbonate (MNXM1094693; chebi:17544), CHO3, charge -1, SMILES [H]OC(=O)[O-]
- prostaglandin I2 (MNXM1197; chebi:57403), C20H31O5, charge -1, SMILES CCCCC[C@H](O)/C=C/[C@@H]1[C@H]2C/C(=C/CCCC(=O)[O-])O[C@H]2C[C@H]1O
- Glutathionyl-leuc4 (MNXM162246; biggM:HC02199)
EC numbers: 2.A.60.1.5

The same reaction in each source database:
- BiGG r2305 (Resistance-Nodulation-Cell Division (RND)): Bicarbonate [extracellular] + Prostaglandin I2 [cytosol] + Glutathionyl-leuc4 [extracellular] = Bicarbonate [cytosol] + Prostaglandin I2 [extracellular] + Glutathionyl-leuc4 [cytosol]
